EC 1.1.1.431: D-xylose reductase (NADPH) (BRENDA) (part 1 of 5)
Reaction: xylitol + NAD(P)+ = D-xylose + NAD(P)H + H+
Class: Oxidoreductases > Acting on the CH-OH group of donors > With NAD+ or NADP+ as acceptor
Synonyms: ALR1, Cb-XR, CbXR, CtXR, D-xylose reductase, D-xylose reductase 1, D-xylose reductase 2, D-xylose reductase 3, DnXR, GRE3, monospecific xylose reductase, More, msXR, NAD(P)H-dependent D-xylose reductase, NAD(P)H-dependent xylose reductase, NADPH dependent D-xylose reductase, NADPH-dependent D-xylose reductase II,III, NADPH-dependent xylose reductase, NADPH-preferring xylose reductase, NRRL3_10868, SsXR, Texr, TrxR, XR1, XR2, XR3, XRTL, XYL1, xylose reductase, xyr8, XyrA, XyrB
BRENDA pathways: degradation of sugar acids; ethanol fermentation; lipid metabolism
KEGG pathways: Biosynthesis of secondary metabolites; Fatty acid degradation; Fructose and mannose metabolism; Galactose metabolism; Glycerolipid metabolism; Glycolysis / Gluconeogenesis; Microbial metabolism in diverse environments; Pentose and glucuronate interconversions; Pyruvate metabolism
MetaCyc pathways: D-galactose degradation IV; D-galacturonate degradation IV; D-xylose degradation II; L-arabinose degradation II; acetaldehyde biosynthesis I; acetylene degradation (anaerobic); cytidine-5'-diphosphate-glycerol biosynthesis; erythritol biosynthesis II; ethanol degradation I; ethanol degradation II; ethanolamine utilization; heterolactic fermentation; mixed acid fermentation; pyruvate fermentation to ethanol I; pyruvate fermentation to ethanol II; pyruvate fermentation to ethanol III; salicin biosynthesis; salicortin biosynthesis; superpathway of fermentation (Chlamydomonas reinhardtii); toluene degradation to benzoate

Protein:
- [Candida] mogii, Aspergillus niger, Neurospora crassa, Yamadazyma tenuis, Debaryomyces hansenii, Debaryomyces hansenii UFV-170 XR, Saccharomyces cerevisiae, Aspergillus carbonarius, Aspergillus carbonarius ITEM 5010, Candida tropicalis, Candida tropicalis IFO 0618, Phanerodontia chrysosporium, Meyerozyma guilliermondii, Pachysolen tannophilus, Saitozyma flava, [Candida] intermedia, Kluyveromyces marxianus, Kluyveromyces marxianus YHJ010, Scheffersomyces stipitis, [Candida] boidinii [Mayerhoff 2006, de Groot 2005, Rawat 1996, Krahulec 2009, de Faria 2009, Jeong 2001, Weyda 2014, Rafiqul 2015a, Rafiqul 2015b, Hirabayashi 2015, Terebieniec 2021, Sene 2001, Schneider 1989, Nidetzky 1999, Bolen 1985, Nidetzky 2003, Mayr 2000, Zhang 2013, Xia 2013, Chroumpi 2021, Petschacher 2008, Krahulec 2010, Khoury 2009]
- FTI 20037; Meyerozyma guilliermondii, Meyerozyma guilliermondii FTI 20037 [Branco 2009]
- IF0 0618; Candida tropicalis, Candida tropicalis IF0 0618 [Yokoyama 1995]
- gene XYL1; Corynebacterium glutamicum, Corynebacterium glutamicum ATCC 13032 [Kim 2010]
- A0A0M4HL56; Debaryomyces nepalensis, Debaryomyces nepalensis NCYC 3413 [Paidimuddala 2017, Malla 2020, Paidimuddala 2018]
- A0A455KZK8; Thermomyces lanuginosus, Thermomyces lanuginosus SSBP [Zhang 2019]
- A0MTG4; Scheffersomyces shehatae [Wang 2007]
- C0LSY9; Ogataea siamensis, Ogataea siamensis N22 [Boontham 2014]
- GRE3 (P38715); Saccharomyces cerevisiae, Saccharomyces cerevisiae ATCC 204508 [Hossain 2019]
- M9RYL7; Kazachstania humilis [Sim 2013]
- xyl1 (C1K8Y9); Candida tropicalis [Chen 2009]
- XYL1 (I7HD84); Rhizomucor pusillus, Rhizomucor pusillus NBRC 4578 [Komeda 2015]
- XYL1 (O74237); Yamadazyma tenuis, Yamadazyma tenuis CBS 4435 [Kratzer 2006, Chang 2018, Pratter 2015]
- XYL1 (P31867); Scheffersomyces stipitis, Scheffersomyces stipitis ATCC 58785, Scheffersomyces stipitis NBRC 10063, Scheffersomyces stipitis NRRL Y-11545 [Son 2018]
- XYL1 (P31867) (i.e Pichia stipitis); Scheffersomyces stipitis [Khattab 2013]
- xyl1 (Q876L8); Trichoderma reesei [Hong 2014]
- XYL1 (Q8X195); [Candida] boidinii [Fan 2020]
- xyl1 (W5RZ21); Rhizopus arrhizus [Jin 2019]
- xyrA (Q9P8R5); Aspergillus niger [Hasper 2000]
- xyrB (P87039); Candida tropicalis, Candida tropicalis IFO 0618 [Chang 2018]
- ZMO0976 (F2YCN5) (ssp. mobilis, and strain A3, an engineered strain ZM4 that is adapted to 5% D-xylose, gene ZMO0976); Zymomonas mobilis subsp. mobilis [Agrawal 2011]

Reaction and mechanism:
- xylitol + NAD(P)+ = D-xylose + NAD(P)H + H+ (structure-function analysis, overview); Debaryomyces nepalensis [Paidimuddala 2018]
- xylitol + NADP+ = D-xylose + NADPH + H+ (kinetic mechanism of xylose reductase is iso-ordered bi bi); Neurospora crassa [Rawat 1996]

Natural substrates and products:
- D-fructose + NADPH + H+ <=> sorbitol + NADP+; Saccharomyces cerevisiae, Saccharomyces cerevisiae ATCC 204508 [Hossain 2019]
- D-galactose + NADPH + H+ <=> galactitol + NADP+; Saccharomyces cerevisiae, Saccharomyces cerevisiae ATCC 204508 [Hossain 2019]
- D-glucose + NADPH + H+ <=> glucitol + NADP+; Saccharomyces cerevisiae, Saccharomyces cerevisiae ATCC 204508 [Hossain 2019]
- D-xylose + NAD(P)H + H+ -> xylitol + NAD(P)+; Yamadazyma tenuis [Krahulec 2009, Petschacher 2008]
- D-xylose + NAD(P)H + H+ -> xylitol + NAD(P)+ (xylose reductase, using either NADH or NADPH, reduces D-xylose to xylitol, subsequently xylitol is oxidized to D-xylulose by a NAD+-linked xylulose dehydrogenase, EC 1.1.1.9); Meyerozyma guilliermondii, Meyerozyma guilliermondii FTI, Meyerozyma guilliermondii FTI 20037 [Branco 2009]
- D-xylose + NADH + H+ <=> xylitol + NAD+; Zymomonas mobilis subsp. mobilis, Scheffersomyces stipitis, Scheffersomyces stipitis NRRL Y-11545, Scheffersomyces stipitis NBRC 10063, Scheffersomyces stipitis ATCC 58785 [Agrawal 2011, Son 2018]
- D-xylose + NADPH + H+ -> xylitol + NADP+; Yamadazyma tenuis, Corynebacterium glutamicum, Corynebacterium glutamicum ATCC 13032, Saitozyma flava, [Candida] intermedia [Kratzer 2006, Kim 2010, Nidetzky 1999, Mayr 2000]
- D-xylose + NADPH + H+ <=> xylitol + NADP+; Thermomyces lanuginosus, Thermomyces lanuginosus SSBP, [Candida] boidinii, Aspergillus niger, Saccharomyces cerevisiae, Saccharomyces cerevisiae ATCC 204508, Debaryomyces nepalensis, Debaryomyces nepalensis NCYC 3413, Yamadazyma tenuis, Candida tropicalis, Yamadazyma tenuis CBS 4435, Candida tropicalis IFO 0618, Scheffersomyces stipitis, Scheffersomyces stipitis NRRL Y-11545, Scheffersomyces stipitis NBRC 10063, Scheffersomyces stipitis ATCC 58785 [Zhang 2019, Fan 2020, Terebieniec 2021, Hossain 2019, Malla 2020, Paidimuddala 2018, Chang 2018, Son 2018]
- L-arabinose + NADPH + H+ <=> arabitol + NADP+; Saccharomyces cerevisiae [Hossain 2019]
- xylitol + NAD+ <=> D-xylose + NADH + H+; Scheffersomyces stipitis [Khattab 2013]
- xylitol + NADP+ <=> D-xylose + NADPH + H+; Scheffersomyces stipitis, Rhizopus arrhizus, Thermomyces lanuginosus, Thermomyces lanuginosus SSBP [Khattab 2013, Jin 2019, Zhang 2019]

Substrates and products:
- Candida intermedia produces two isoforms of xylose reductase: one is NADPH-dependent (monospecific xylose reductase, msXR), and another prefers NADH about 4fold over NADPH (dual specific xylose reductase, dsXR); [Candida] intermedia [Nidetzky 2003]
- Gre3 is generally described as aldose reductase, the enzyme is not particularly specific for xylose but has significant activity with other sugars, as well; Saccharomyces cerevisiae, Saccharomyces cerevisiae ATCC 204508 [Hossain 2019]
- analysis and comparison of activities of differently expressed recombinant enzymes in xylitol production through whole-cell catalysis from pure xylose and glucose; Yamadazyma tenuis, Candida tropicalis, Yamadazyma tenuis CBS 4435, Candida tropicalis IFO 0618 [Chang 2018]
- in vitro the enzyme also catalyzes the reduction of ketones; Yamadazyma tenuis [Kratzer 2006]
- specific activity analysis of Aspergillus niger XyrB shows that the enzyme is able to convert a wide range of sugars and polyols. XyrB shows the highest specific activity towards D-galactose, D-xylose and L-arabinose. The enzyme is also active with D-glucose, D-mannose, D-fructose, L-sorbose, D-ribose, D-arabinose, L-xylose, and L-rhamnose in the reductive reaction, and with ribitol, D-arabitol, sorbitol, mannitol, and glycerol in the oxidative reaction; Aspergillus niger [Terebieniec 2021]
- the bottleneck of the enzyme activity in SsXR appears to be the binding affinity for D-xylose; Scheffersomyces stipitis, Scheffersomyces stipitis NRRL Y-11545, Scheffersomyces stipitis NBRC 10063, Scheffersomyces stipitis ATCC 58785 [Son 2018]
- the enzyme displays the highest catalytic efficiency for L-threose, followed by D-erythrose. DnXR exhibits broad substrate specificity, with the highest catalytic efficiency for C5 sugars like arabinose, xylose, and ribose and a strict preference for cosubstrate NADPH; Debaryomyces nepalensis [Paidimuddala 2018]
- the enzyme prefers NADPH as cofactor and shows broad substrate specificity, cf. EC 1.1.1.21. The enzyme is active with D-erythrose, D-ribose, D-arabinose, D-xylose, D-lyxose, D-allose, D-altrose, D-glucose, D-mannose, D-gulose, D-idose, and D-galactose. o activity with D-talose, fructose, sucrose, maltose, lactose, cellobiose, and xylobiose; Thermomyces lanuginosus, Thermomyces lanuginosus SSBP [Zhang 2019]
- 2-deoxy-D-galactose + NADH -> ?; Yamadazyma tenuis [Kratzer 2006]
- 2-deoxy-D-galactose + NADPH + H+ -> ? (NADPH-dependent monospecific xylose reductase); [Candida] intermedia [Nidetzky 2003]
- 2-deoxy-D-glucose + NADPH + H+ -> ? (NADPH-dependent monospecific xylose reductase); [Candida] intermedia [Nidetzky 2003]
- 2-deoxy-D-ribose + NADPH + H+ -> ? (NADPH-dependent monospecific xylose reductase); [Candida] intermedia [Nidetzky 2003]
- 5,6-dideoxy-5,6-difluoro-D-glucofuranose + NADPH + H+ -> ? + NADP+; [Candida] intermedia, Saitozyma flava [Nidetzky 1999]
- 5,6-dideoxy-5-fluoro-D-glucofuranose + NADPH + H+ -> ? + NADP+; [Candida] intermedia, Saitozyma flava [Nidetzky 1999]
- 5,6-dideoxy-6-fluoro-D-xylo-hexofuranose + NADPH + H+ -> ? + NADP+; [Candida] intermedia, Saitozyma flava [Nidetzky 1999]
- 5,6-dideoxy-D-xylo-hexofuranose + NADPH + H+ -> ? + NADP+; [Candida] intermedia, Saitozyma flava [Nidetzky 1999]
- 5-azido-5-deoxy-D-xylofuranose + NADPH + H+ -> ? + NADP+; [Candida] intermedia, Saitozyma flava [Nidetzky 1999]
- 5-deoxy-D-xylofuranose + NADPH + H+ -> ? + NADP+; [Candida] intermedia, Saitozyma flava [Nidetzky 1999]
- 5-fluoro-5-deoxy-D-xylofuranose + NADPH + H+ -> ? + NADP+; [Candida] intermedia, Saitozyma flava [Nidetzky 1999]
- 5-hydroxymethylfurfural + NADH + H+ <=> (furan-2,5-diyl)dimethanol + NAD+ (low activity); Zymomonas mobilis subsp. mobilis [Agrawal 2011]
- 6-azido-5,6-dideoxy-5-fluoro-D-glucofuranose + NADPH + H+ -> ? + NADP+; [Candida] intermedia, Saitozyma flava [Nidetzky 1999]
- 6-azido-5,6-dideoxy-D-xylo-hexofuranose + NADPH + H+ -> ? + NADP+; [Candida] intermedia, Saitozyma flava [Nidetzky 1999]
- acetaldehyde + NADH + H+ <=> ethanol + NAD+; Zymomonas mobilis subsp. mobilis [Agrawal 2011]
- benzaldehyde + NADH + H+ <=> benzyl alcohol + NAD+ (best substrate); Zymomonas mobilis subsp. mobilis [Agrawal 2011]
- butanal + NADPH + H+ -> ? (NADPH-dependent monospecific xylose reductase); [Candida] intermedia [Nidetzky 2003]
- cyclohexanecarboxaldehyde + NADPH + H+ -> ? + NADP+; [Candida] intermedia, Saitozyma flava [Nidetzky 1999]
- D-erythrose + NADPH + H+ -> ? (NADPH-dependent monospecific xylose reductase); [Candida] intermedia [Nidetzky 2003]
- D-erythrose + NADPH + H+ <=> erythritol + NADP+; Debaryomyces nepalensis [Paidimuddala 2018]
- D-fucose + NADPH + H+ -> ? (NADPH-dependent monospecific xylose reductase); [Candida] intermedia [Nidetzky 2003]
- D-galactose + NADH + H+ -> ? (48% of the activity compared to D-xylose (with NADH as cofactor)); Scheffersomyces shehatae [Wang 2007]
- D-galactose + NADH + H+ -> ? + NAD+ (53% of the activity with D-xylose); Rhizomucor pusillus, Rhizomucor pusillus NBRC 4578 [Komeda 2015]
- D-galactose + NADH -> ?; Yamadazyma tenuis [Kratzer 2006]
- D-galactose + NADPH + H+ -> ? (D-xylose reductase 1: 49% of the activity with D-xylose, D-xylose reductase 2: 40% of the activity with D-xylose, D-xylose reductase 3: 33% of the activity with D-xylose); Candida tropicalis, Candida tropicalis IF0 0618 [Yokoyama 1995]
- D-galactose + NADPH + H+ -> ? (NADPH-dependent monospecific xylose reductase); [Candida] intermedia [Nidetzky 2003]
- D-galactose + NADPH + H+ -> ? + NADP+; [Candida] intermedia, Saitozyma flava [Nidetzky 1999]
- D-galactose + NADPH + H+ <=> galactitol + NADP+; Aspergillus niger [Terebieniec 2021]
- D-glucose + NADH + H+ -> ? (10 of the activity compared to D-xylose (with NADH as cofactor)); Scheffersomyces shehatae [Wang 2007]
- D-glucose + NADH -> ?; Yamadazyma tenuis [Kratzer 2006]
- D-glucose + NADPH + H+ -> ? (D-xylose reductase 1: 10% of the activity with D-xylose, D-xylose reductase 2: 11% of the activity with D-xylose, D-xylose reductase 3: 11% of the activity with D-xylose); Candida tropicalis, Candida tropicalis IF0 0618 [Yokoyama 1995]
- D-glucose + NADPH + H+ -> ? (NADPH-dependent monospecific xylose reductase); [Candida] intermedia [Nidetzky 2003]
- D-glucose + NADPH + H+ -> ? + NADP+ (38% of the activity with D-xylose); Rhizomucor pusillus, Rhizomucor pusillus NBRC 4578 [Komeda 2015]
- D-glyceraldehyde + NADH -> ?; Yamadazyma tenuis [Kratzer 2006]
- D-lyxose + NADPH + H+ -> ? (NADPH-dependent monospecific xylose reductase); [Candida] intermedia [Nidetzky 2003]
- D-mannose + NADH + H+ -> ? (8% of the activity compared to D-xylose (with NADH as cofactor)); Scheffersomyces shehatae [Wang 2007]
- D-ribose + NADPH + H+ -> ? (NADPH-dependent monospecific xylose reductase); [Candida] intermedia [Nidetzky 2003]
- D-ribose + NADPH + H+ -> ? + NADP+ (84% of the activity with D-xylose); Rhizomucor pusillus, Rhizomucor pusillus NBRC 4578 [Komeda 2015]
- D-xylose + NAD(P)H + H+ -> xylitol + NAD(P)+; Meyerozyma guilliermondii, Meyerozyma guilliermondii FTI, Meyerozyma guilliermondii FTI 20037, Yamadazyma tenuis [Branco 2009, Petschacher 2008]
- D-xylose + NADH + H+ -> xylitol + NAD+; Saccharomyces cerevisiae [Jeong 2001]
- D-xylose + NADH + H+ -> xylitol + NAD+ (NADPH is the preferred cofactor); Scheffersomyces shehatae [Wang 2007]
- D-xylose + NADH + H+ -> xylitol + NAD+ (reaction is catalyzed by dual specific xylose reductase (dsXR), reaction is not catalyzed by NADPH-dependent monospecific xylose reductase (msXR)); [Candida] intermedia [Nidetzky 2003]
- D-xylose + NADH + H+ -> xylitol + NAD+ (using a modified iterative protein redesign and optimization workflow, a sets of mutations is identified that change the nicotinamide cofactor specificity of xylose reductase (CbXR) from its physiological preference for NADPH, to the alternate cofactor NADH); [Candida] boidinii [Khoury 2009]
- D-xylose + NADH + H+ <=> xylitol + NAD+ (kcat of wilde-type enzyme increases by a factor of 1.73 when NADPH replaces NADH); Yamadazyma tenuis [Kratzer 2006]
- D-xylose + NADPH + H+ -> xylitol + NADP+; [Candida] mogii, Aspergillus niger, Candida tropicalis, Candida tropicalis IF0 0618, Saccharomyces cerevisiae, Debaryomyces nepalensis, Candida tropicalis IFO 0618, Ogataea siamensis, Ogataea siamensis N22, Rhizomucor pusillus, Rhizomucor pusillus NBRC 4578, Kazachstania humilis, Meyerozyma guilliermondii, [Candida] intermedia [Mayerhoff 2006, de Groot 2005, Chen 2009, Yokoyama 1995, Jeong 2001, Rafiqul 2015a, Paidimuddala 2017, Rafiqul 2015b, Boontham 2014, Komeda 2015, Sim 2013, Sene 2001, Nidetzky 1999]
- D-xylose + NADPH + H+ -> xylitol + NADP+ (NADPH is the preferred cofactor, specific for D-xylose); Scheffersomyces shehatae [Wang 2007]
- D-xylose + NADPH + H+ -> xylitol + NADP+ (kinetic mechanism of xylose reductase is iso-ordered bi bi); Neurospora crassa [Rawat 1996]
- D-xylose + NADPH + H+ -> xylitol + NADP+ (reaction is catalyzed by NADPH-dependent monospecific xylose reductase (msXR), and by dual specific xylose reductase (dsXR)); [Candida] intermedia [Nidetzky 2003]
- D-xylose + NADPH + H+ -> xylitol + NADP+ (using a modified iterative protein redesign and optimization workflow, a sets of mutations is identified that change the nicotinamide cofactor specificity of xylose reductase (CbXR) from its physiological preference for NADPH, to the alternate cofactor NADH); [Candida] boidinii [Khoury 2009]
- D-xylose + NADPH + H+ <=> xylitol + NADP+; [Candida] intermedia [Nidetzky 2003]
- D-xylose + NADPH + H+ <=> xylitol + NADP+ (D-xylose binding mode of SsXR is elucidated by molecular docking simulations of SsXR with the D-xylose substrate revealing that D-xylose fits well into the predicted substrate binding pocket. The D-xylose binding pocket consists of 10 residues: Trp20, Asp47, Trp79, His110, Phe111, Phe128, Phe221, Leu224, Asn306, and Trp311. The Asp47 residue contributes to the stabilization of two hydroxyl groups (OH2 and OH3), and the aldehyde group of D-xylose is stabilized by Asn306 through hydrogen bonding. The residues involved in formation of the D-xylose binding pocket are confirmed by site-directed mutagenesis experiments); Scheffersomyces stipitis, Scheffersomyces stipitis NRRL Y-11545, Scheffersomyces stipitis NBRC 10063, Scheffersomyces stipitis ATCC 58785 [Son 2018]
- D-xylose + NADPH + H+ <=> xylitol + NADP+ (kcat of wild-type enzyme increases by a factor of 1.73 when NADPH replaces NADH); Yamadazyma tenuis [Kratzer 2006]
- DL-glyceraldehyde + NADPH + H+ -> glycerol + NADP+ (D-xylose reductase 1: 200% of the activity with D-xylose, D-xylose reductase 2: 268% of the activity with D-xylose, D-xylose reductase 3: 143% of the activity with D-xylose); Candida tropicalis, Candida tropicalis IF0 0618 [Yokoyama 1995]
- DL-glyceraldehyde + NADPH + H+ -> glycerol + NADP+ (NADPH-dependent monospecific xylose reductase); [Candida] intermedia [Nidetzky 2003]
- furfural + NADH + H+ <=> (furan-2-yl)methanol + NAD+; Zymomonas mobilis subsp. mobilis [Agrawal 2011]
- L-arabinose + NADPH + H+ -> L-arabinitol + NADP+ (79% of the activity with D-xylose); Rhizomucor pusillus, Rhizomucor pusillus NBRC 4578 [Komeda 2015]
- L-arabinose + NADPH + H+ -> L-arabinitol + NADP+ (D-xylose reductase 1: 117% of the activity with D-xylose, D-xylose reductase 2: 120% of the activity with D-xylose, D-xylose reductase 3: 101% of the activity with D-xylose); Candida tropicalis, Candida tropicalis IF0 0618 [Yokoyama 1995]
- L-arabinose + NADPH + H+ -> L-arabinitol + NADP+ (NADPH-dependent monospecific xylose reductase); [Candida] intermedia [Nidetzky 2003]
- L-arabinose + NADPH + H+ -> L-arabitol + NADP+; Aspergillus niger [de Groot 2005]
- L-arabinose + NADPH + H+ <=> arabitol + NADP+; Aspergillus niger [Terebieniec 2021]
- L-lyxose + NADPH + H+ -> ? (NADPH-dependent monospecific xylose reductase); [Candida] intermedia [Nidetzky 2003]
- L-threose + NADPH + H+ <=> threitol + NADP+; Debaryomyces nepalensis [Paidimuddala 2018]
- oenanthaldehyde + NADPH + H+ -> ? + NADP+; [Candida] intermedia, Saitozyma flava [Nidetzky 1999]
- pentanal + NADPH + H+ -> ? (NADPH-dependent monospecific xylose reductase); [Candida] intermedia [Nidetzky 2003]
- propionaldehyde + NADPH + H+ -> ? (NADPH-dependent monospecific xylose reductase); [Candida] intermedia [Nidetzky 2003]
- xylitol + NAD+ <=> D-xylose + NADH + H+ (low activity with NAD(H)); Thermomyces lanuginosus, Thermomyces lanuginosus SSBP [Zhang 2019]
- xylitol + NADP+ <=> D-xylose + NADPH + H+; [Candida] intermedia [Nidetzky 2003]
- xylulose + NADH + H+ <=> ? + NAD+; Zymomonas mobilis subsp. mobilis [Agrawal 2011]

Cofactors:
- Kluyveromyces marxianus strains expressing Pichia stipitis Psxyl1 genes show reversed cofactor specificity, overview Kluyveromyces marxianus; Kluyveromyces marxianus [Zhang 2013]
- NAD(P)H; Meyerozyma guilliermondii, Yamadazyma tenuis [Branco 2009, Petschacher 2008]
- NAD(P)H (dependent on, the wild-type enzyme prefers NADH, while a modified mutant enzyme prefers NADPH in the D-xylose reduction reaction); Yamadazyma tenuis [Krahulec 2009]
- NAD+; Zymomonas mobilis subsp. mobilis, Scheffersomyces stipitis, Kluyveromyces marxianus [Agrawal 2011, Khattab 2013, Son 2018, Zhang 2013]
- NADH; Zymomonas mobilis subsp. mobilis, Scheffersomyces stipitis, Yamadazyma tenuis, Kluyveromyces marxianus [Agrawal 2011, Khattab 2013, Son 2018, Pratter 2015, Zhang 2013]
- NADH (2.4% of the activity with NADPH); Rhizomucor pusillus [Komeda 2015]
- NADH (NADPH is preferred over NADH); Ogataea siamensis [Boontham 2014]
- NADH (NADPH is the preferred cofactor); Scheffersomyces shehatae [Wang 2007]
- NADH (kcat of wild-type enzyme increases by a factor of 1.73 when NADPH replaces NADH. kcat for NADPH-dependent reduction of xylose by the mutant D50A is three times that for the corresponding NADH-dependent reaction); Yamadazyma tenuis [Kratzer 2006]
- NADH (prefers NADPH as the coenzyme by about 80fold over NADH); Saccharomyces cerevisiae [Jeong 2001]
- NADH (using a modified iterative protein redesign and optimization workflow, a sets of mutations is identified that change the nicotinamide cofactor specificity of xylose reductase (CbXR) from its physiological preference for NADPH, to the alternate cofactor NADH); [Candida] boidinii [Khoury 2009]
- NADP+; Scheffersomyces stipitis, Rhizopus arrhizus, Thermomyces lanuginosus, [Candida] boidinii, Aspergillus niger, Saccharomyces cerevisiae, Debaryomyces nepalensis, Yamadazyma tenuis, Candida tropicalis, [Candida] intermedia, Kluyveromyces marxianus [Khattab 2013, Jin 2019, Zhang 2019, Fan 2020, Terebieniec 2021, Hossain 2019, Malla 2020, Paidimuddala 2018, Chang 2018, Son 2018, Nidetzky 2003, Zhang 2013]
- NADPH; Aspergillus niger, Candida tropicalis, Corynebacterium glutamicum, Rhizomucor pusillus, Scheffersomyces stipitis, Rhizopus arrhizus, [Candida] boidinii, Saccharomyces cerevisiae, Debaryomyces nepalensis, Yamadazyma tenuis, [Candida] intermedia [de Groot 2005, Chen 2009, Kim 2010, Komeda 2015, Khattab 2013, Jin 2019, Fan 2020, Terebieniec 2021, Hossain 2019, Malla 2020, Chang 2018, Pratter 2015, Nidetzky 2003]
- NADPH (NADPH is preferred over NADH); Ogataea siamensis [Boontham 2014]
- NADPH (NADPH is the preferred cofactor); Scheffersomyces shehatae [Wang 2007]
- NADPH (dual specific xylose reductase (dsXR) has an about 4fold higher specificity for NADH than NADPH. NADPH-dependent monospecific xylose reductase (msXR) shows non activity with NADH); [Candida] intermedia [Nidetzky 2003]
- NADPH (enzyme DnXR shows strict dependence on NADPH, specific conformation of bound NADPH in the active site of DnXR, crystal structure analysis, structure-function analysis, overview. A large number of specific nonbonded interactions are involved in the binding. Among these, the side chain of Tyr212 stacks with the nicotinamide ring and hydrogen bond interactions between the side chains of Ser164, Asn165, and Gln186 with the carboxamide group orient the A-side of the nicotinamide group toward the substrate binding cavity); Debaryomyces nepalensis [Paidimuddala 2018]
- NADPH (enzyme is specific for NADPH); Candida tropicalis [Rafiqul 2015a, Rafiqul 2015b]
- NADPH (enzyme is strictly specific for NADPH); Saitozyma flava [Nidetzky 1999]
- NADPH (isoform I is strictly specific for NADPH); [Candida] intermedia [Nidetzky 1999]
- NADPH (kcat of wild-type enzyme increases by a factor of 1.73 when NADPH replaces NADH. kcat for NADPH-dependent reduction of xylose by the mutant D50A is three times that for the corresponding NADH-dependent reaction); Yamadazyma tenuis [Kratzer 2006]
- NADPH (no activity with NADH); Candida tropicalis [Yokoyama 1995]
- NADPH (only NADPH-dependent xylose reductase is obtained under the cultivation conditions); [Candida] mogii [Mayerhoff 2006]
- NADPH (prefers NADPH as the coenzyme by about 80fold over NADH); Saccharomyces cerevisiae [Jeong 2001]
- NADPH (specific for NADPH); Neurospora crassa [Rawat 1996]
- NADPH (the enzyme prefers NADPH as cofactor); Thermomyces lanuginosus [Zhang 2019]
- NADPH (the enzyme protein undergoes an open/closed conformation change upon NADPH binding, SsXR structure in complex with the NADPH cofactor, overview); Scheffersomyces stipitis [Son 2018]
- NADPH (uses NADPH exclusively as a cofactor); Pachysolen tannophilus [Schneider 1989]
- NADPH (using a modified iterative protein redesign and optimization workflow, a sets of mutations is identified that change the nicotinamide cofactor specificity of xylose reductase (CbXR) from its physiological preference for NADPH, to the alternate cofactor NADH); [Candida] boidinii [Khoury 2009]
- NADPH preferred cofactor; Kluyveromyces marxianus [Zhang 2013]

References:
[Mayerhoff 2006] Mayerhoff, Z.D.; Roberto, I.C.; Franco, T.T. Response surface methodology as an approach to determine the optimal activities of xylose reductase and xylitol dehydrogenase enzymes from Candida mogii (2006), Appl. Microbiol. Biotechnol., 70, 761-767.
[de Groot 2005] de Groot, M.J.; Prathumpai, W.; Visser, J.; Ruijter, G.J. Metabolic control analysis of Aspergillus niger L-arabinose catabolism (2005), Biotechnol. Prog., 21, 1610-1616.
[Chen 2009] Chen, L.C.; Huang, S.C.; Chuankhayan, P.; Chen, C.D.; Huang, Y.C.; Jeyakanthan, J.; Pang, H.F.; Men, L.C.; Chen, Y.C.; Wang, Y.K.; Liu, M.Y.; Wu, T.K.; Chen, C.J. Purification, crystallization and preliminary X-ray crystallographic analysis of xylose reductase from Candida tropicalis (2009), Acta Crystallogr. Sect. F, 65, 419-421.
[Kratzer 2006] Kratzer, R.; Leitgeb, S.; Wilson, D.K.; Nidetzky, B. Probing the substrate binding site of Candida tenuis xylose reductase (AKR2B5) with site-directed mutagenesis (2006), Biochem. J., 393, 51-58.
[Rawat 1996] Rawat, U.B.; Rao, M.B. Purification, kinetic characterization and involvement of tryptophan residue at the NADPH binding site of xylose reductase from Neurospora crassa (1996), Biochim. Biophys. Acta, 1293, 222-230.
[Krahulec 2009] Krahulec, S.; Klimacek, M.; Nidetzky, B. Engineering of a matched pair of xylose reductase and xylitol dehydrogenase for xylose fermentation by Saccharomyces cerevisiae (2009), Biotechnol. J., 4, 684-694.
[Wang 2007] Wang, X.; Fang, B.; Luo, J.; Li, W.; Zhang, L. Heterologous expression, purification, and characterization of xylose reductase from Candida shehatae (2007), Biotechnol. Lett., 29, 1409-1412.
[Branco 2009] Branco, R.; dos Santos, J.; Sarrouh, B.; Rivaldi, J.; Pessoa Jr., A.; da Silva, S. Profiles of xylose reductase, xylitol dehydrogenase and xylitol production under different oxygen transfer volumetric coefficient values (2009), J. Chem. Technol. Biotechnol., 84, 326-330.
[de Faria 2009] de Faria, J.T.; Sampaio, F.C.; Converti, A.; Passos, F.M.; Minim, V.P.; Minim, L.A. Use of response surface methodology to evaluate the extraction of Debaryomyces hansenii xylose reductase by aqueous two-phase system (2009), J. Chromatogr. B, 877, 3031-3037.
[Yokoyama 1995] Yokoyama, S.-I.; Suzuki, T.; Kawai, K.; Horitsu, H.; Takamizawa, K. Purification, characterization and structure analysis of NADPH-dependent D-xylose reductases from Candida tropicalis (1995), J. Ferment. Bioeng., 79, 217-223.
[Hasper 2000] Hasper, A.A.; Visser, J.; de Graaff, L.H. The Aspergillus niger transcriptional activator XlnR, which is involved in the degradation of the polysaccharides xylan and cellulose, also regulates D-xylose reductase gene expression (2000), Mol. Microbiol., 36, 193-200.
[Jeong 2001] Jeong, E.Y.; Sopher, C.; Kim, I.S.; Lee, H. Mutational study of the role of tyrosine-49 in the Saccharomyces cerevisiae xylose reductase (2001), Yeast, 18, 1081-1089.
[Kim 2010] Kim, S.; Yun, J.; Kim, S.; Seo, J.; Park, J. Production of xylitol from D-xylose and glucose with recombinant Corynebacterium glutamicum (2010), Enzyme Microb. Technol., 46, 366-371.
[Agrawal 2011] Agrawal, M.; Chen, R.R. Discovery and characterization of a xylose reductase from Zymomonas mobilis ZM4 (2011), Biotechnol. Lett., 33, 2127-2133.
[Hong 2014] Hong, Y.; Dashtban, M.; Kepka, G.; Chen, S.; Qin, W. Overexpression of D-xylose reductase (xyl 1) gene and antisense inhibition of D-xylulokinase (xyiH) gene increase xylitol production in Trichoderma reesei (2014), BioMed Res. Int., 2014, 169705.
[Weyda 2014] Weyda, I.; Luebeck, M.; Ahring, B.K.; Luebeck, P.S. Point mutation of the xylose reductase (XR) gene reduces xylitol accumulation and increases citric acid production in Aspergillus carbonarius (2014), J. Ind. Microbiol. Biotechnol., 41, 733-739.
[Rafiqul 2015a] Rafiqul, I.S.; Sakinah, A.M. Biochemical properties of xylose reductase prepared from adapted strain of Candida tropicalis (2015), Appl. Biochem. Biotechnol., 175, 387-399.
[Paidimuddala 2017] Paidimuddala, B.; Rathod, A.; Gummadi, S. Inhibition of Debaryomyces nepalensis xylose reductase by lignocellulose derived by-products (2017), Biochem. Eng. J., 121, 73-82.
[Rafiqul 2015b] Rafiqul, I.S.; Sakinah, A.M.; Zularisam, A.W. Inhibition by toxic compounds in the hemicellulosic hydrolysates on the activity of xylose reductase from Candida tropicalis (2015), Biotechnol. Lett., 37, 191-196.
[Boontham 2014] Boontham, W.; Srisuk, N.; Kokaew, K.; Treeyoung, P.; Limtong, S.; Thamchaipenet, A.; Yurimoto, H. Xylitol production by thermotolerant methylotrophic yeast Ogataea siamensis and its xylose reductase gene (XYL1) cloning (2014), Chiang Mai J. Sci., 41, 491-502.
[Komeda 2015] Komeda, H.; Yamasaki-Yashiki, S.; Hoshino, K.; Asano, Y. Identification and characterization of D-xylose reductase involved in pentose catabolism of the zygomycetous fungus Rhizomucor pusillus (2015), J. Biosci. Bioeng., 119, 57-64.
[Hirabayashi 2015] Hirabayashi, S.; Wang, J.; Kawagishi, H.; Hirai, H. Improving xylitol production through recombinant expression of xylose reductase in the white-rot fungus Phanerochaete sordida YK-624 (2015), J. Biosci. Bioeng., 120, 6-8.
[Khattab 2013] Khattab, S.M.; Saimura, M.; Kodaki, T. Boost in bioethanol production using recombinant Saccharomyces cerevisiae with mutated strictly NADPH-dependent xylose reductase and NADP+-dependent xylitol dehydrogenase (2013), J. Biotechnol., 165, 153-156.
[Sim 2013] Sim, H.S.; Park, E.H.; Kwon, S.Y.; Choi, S.K.; Lee, S.H.; Kim, M.D. Cloning of the xylose reductase gene of Candida milleri (2013), J. Microbiol. Biotechnol., 23, 984-992.
[Jin 2019] Jin, L.Q.; Xu, W.; Yang, B.; Liu, Z.Q.; Zheng, Y.G. Efficient biosynthesis of xylitol from xylose by coexpression of xylose reductase and glucose dehydrogenase in Escherichia coli (2019), Appl. Biochem. Biotechnol., 187, 1143-1157 .
[Zhang 2019] Zhang, M.; Puri, A.K.; Wang, Z.; Singh, S.; Permaul, K. A unique xylose reductase from Thermomyces lanuginosus effect of lignocellulosic substrates and inhibitors and applicability in lignocellulosic bioconversion (2019), Biores. Technol., 281, 374-381 .
[Fan 2020] Fan, E.S.; Lu, K.W.; Wen, R.C.; Shen, C.R. Photosynthetic reduction of xylose to xylitol using cyanobacteria (2020), Biotechnol. J., 15, e1900354 .
[Terebieniec 2021] Terebieniec, A.; Chroumpi, T.; Dilokpimol, A.; Aguilar-Pontes, M.V.; Maekelae, M.R.; de Vries, R.P. Characterization of D-xylose reductase, XyrB, from Aspergillus niger (2021), Biotechnol. Rep., 30, e00610 .
[Hossain 2019] Hossain, A.S.; Teparic, R.; Mrsa, V. Comparison of two models of surface display of xylose reductase in the Saccharomyces cerevisiae cell wall (2019), Enzyme Microb. Technol., 123, 8-14 .
[Malla 2020] Malla, S.; Gummadi, S.N. Counteraction of osmolytes on pH-induced unfolding of xylose reductase from Debaryomyces nepalensis NCYC 3413 (2020), Eur. Biophys. J., 49, 267-277 .
[Paidimuddala 2018] Paidimuddala, B.; Mohapatra, S.B.; Gummadi, S.N.; Manoj, N. Crystal structure of yeast xylose reductase in complex with a novel NADP-DTT adduct provides insights into substrate recognition and catalysis (2018), FEBS J., 285, 4445-4464 .
[Chang 2018] Chang, Z.; Liu, D.; Yang, Z.; Wu, J.; Zhuang, W.; Niu, H.; Ying, H. Efficient xylitol production from cornstalk hydrolysate using engineered Escherichia coli whole cells (2018), J. Agric. Food Chem., 66, 13209-13216 .
[Son 2018] Son, H.F.; Lee, S.M.; Kim, K.J. Structural insight into D-xylose utilization by xylose reductase from Scheffersomyces stipitis (2018), Sci. Rep., 8, 17442 .
[Sene 2001] Sene, L.; Felipe, M.; Silva, S.; Vitolo, M. Preliminary kinetic characterization of xylose reductase and xylitol dehydrogenase extracted from Candida guilliermondii FTI 20037 cultivated in sugarcane bagasse hydrolysate for xylitol production (2001), Appl. Biochem. Biotechnol., 91-93, 671-680 .
[Schneider 1989] Schneider, H.; Lee, H.; Barbosa, M.d.e. .F.; Kubicek, C.P.; James, A.P. Physiological properties of a mutant of Pachysolen tannophilus deficient in NADPH-dependent D-xylose reductase (1989), Appl. Environ. Microbiol., 55, 2877-2881 .
[Nidetzky 1999] Nidetzky, B.; Mayr, P.; Hadwiger, P.; Stuetz, A. Binding energy and specificity in the catalytic mechanism of yeast aldose reductases (1999), Biochem. J., 344, 101-107 .
[Pratter 2015] Pratter, S.M.; Eixelsberger, T.; Nidetzky, B. Systematic strain construction and process development Xylitol production by Saccharomyces cerevisiae expressing Candida tenuis xylose reductase in wild-type or mutant form (2015), Biores. Technol., 198, 732-738 .
[Bolen 1985] Bolen, P.L.; Detroy, R.W. Induction of NADPH-linked D-xylose reductase and NAD-linked xylitol dehydrogenase activities in Pachysolen tannophilus by D-xylose, L-arabinose, or D-galactose (1985), Biotechnol. Bioeng., 27, 302-307 .
[Nidetzky 2003] Nidetzky, B.; Brueggler, K.; Kratzer, R.; Mayr, P. Multiple forms of xylose reductase in Candida intermedia comparison of their functional properties using quantitative structure-activity relationships, steady-state kinetic analysis, and pH studies (2003), J. Agric. Food Chem., 51, 7930-7935 .
[Mayr 2000] Mayr, P.; Brueggler, K.; Kulbe, K.D.; Nidetzky, B. D-Xylose metabolism by Candida intermedia isolation and characterisation of two forms of aldose reductase with different coenzyme specificities (2000), J. Chromatogr. B Biomed. Sci. Appl., 737, 195-202 .
[Zhang 2013] Zhang, B.; Li, L.; Zhang, J.; Gao, X.; Wang, D.; Hong, J. Improving ethanol and xylitol fermentation at elevated temperature through substitution of xylose reductase in Kluyveromyces marxianus (2013), J. Ind. Microbiol. Biotechnol., 40, 305-316 .
[Xia 2013] Xia, X.L.; Cong, S.; Weng, X.R.; Chen, J.H.; Wang, J.F.; Chou, K.C. Molecular simulation to investigate the cofactor specificity for Pichia stipitis xylose reductase (2013), Med. Chem., 9, 985-992 .
[Chroumpi 2021] Chroumpi, T.; Peng, M.; Aguilar-Pontes, M.; Mueller, A.; Wang, M.; Yan, J.; Lipzen, A.; Ng, V.; Grigoriev, I.; Maekelae, M.; de Vries, R. Revisiting a 'simple' fungal metabolic pathway reveals redundancy, complexity and diversity (2021), Microb. Biotechnol., 14, 2525-2537 .
[Petschacher 2008] Petschacher, B.; Nidetzky, B. Altering the coenzyme preference of xylose reductase to favor utilization of NADH enhances ethanol yield from xylose in a metabolically engineered strain of Saccharomyces cerevisiae (2008), Microb. Cell Fact., 7, 0000 .
[Krahulec 2010] Krahulec, S.; Petschacher, B.; Wallner, M.; Longus, K.; Klimacek, M.; Nidetzky, B. Fermentation of mixed glucose-xylose substrates by engineered strains of Saccharomyces cerevisiae role of the coenzyme specificity of xylose reductase, and effect of glucose on xylose utilization (2010), Microb. Cell Fact., 9, 16 .
[Khoury 2009] Khoury, G.A.; Fazelinia, H.; Chin, J.W.; Pantazes, R.J.; Cirino, P.C.; Maranas, C.D. Computational design of Candida boidinii xylose reductase for altered cofactor specificity (2009), Protein Sci., 18, 2125-2138 .